Organism: Homo sapiens
Assembly: Heteropentamer

Components:
1. RBX1 (E3 ubiquitin-protein ligase RBX1, UniProt P62877), 1 copy
2. CUL4A (Cullin-4A, UniProt Q13619), 1 copy
3. DDB1 (DNA damage-binding protein 1, UniProt Q16531), 1 copy
4. DCAF15 (DDB1- and CUL4-associated factor 15, UniProt Q66K64), 1 copy
5. DDA1 (DET1- and DDB1-associated protein 1, UniProt Q9BW61), 1 copy

EC: 2.3.2.27
PDB structures: 6DSZ
Evidence: biological system reconstruction evidence based on inference from background scientific knowledge used in manual assertion (ECO:0005547)
References: PMID 31693891

Complex: CRL4-DCAF15 E3 ubiquitin ligase complex, CUL4A variant
Complex Portal accession: CPX-2766
Also called: DCX(DCAF15) complex; CLR4(DCAF15) complex

E3 ubiquitin ligase which catalyzes the transfer of ubiquitin from an E2 enzyme to a substrate bound to a substrate receptor DCAF15. The complex acts as a regulator of the natural killer cell effector functions, possibly by mediating ubiquitination and degradation of the cohesin complex (CPX-5989, CPX-5991, CPX-6082) subunits SMC1A (Q14683) and SMC3 (Q9UQE7) and/or the splicing factor RBM39 (Q14498).

Properties: The cullin protein (CUL4A/B) acts as an assembly factor that provides a scaffold for assembly of a RING box-domain protein (RBX1), the adaptor protein (DDB1) and a substrate receptor known as a DCAFs (DDB1 and Cullin4-Associated Factor) recruited by DDB1 which in turn recognize specific substrate proteins for ubiquitination. DDB1 uses one of its three beta-propeller domains to anchor to the N-terminal region of CUL4 whilst the other two form an interwoven double-propeller U-shaped fold which provide a binding surface for DCAF proteins. DDA1 may either facilitate substrate recruitment or modulate the overall topology of the fully assembled CRL4–substrate complex.

Gene Ontology: ubiquitin protein ligase activity (GO:0061630); ubiquitin binding (GO:0043130); regulation of natural killer cell activation (GO:0032814); Cul4A-RING E3 ubiquitin ligase complex (GO:0031464)